# ADP/ATP translocase 1 (gene SLC25A4, UniProt P12235, HMDBP03916, locus 4q35); also called ADP,ATP carrier protein 1, ADP,ATP carrier protein, heart/skeletal muscle isoform T1, ANT 1, Adenine nucleotide translocator 1, Solute carrier family 25 member 4

Organism: Homo sapiens
Type: enzyme
Location: Mitochondrion inner membrane; Multi-pass membrane protein
General function: Involved in transporter activity
Specific function: Catalyzes the exchange of ADP and ATP across the mitochondrial inner membrane
Domains: Mito_carr (PF00153)

## Associated metabolites
Clodronate (PMID 11961144, 11752352)

## Pathways
Oxidative phosphorylation (map00190)

## Gene Ontology
Component: cell part; membrane; organelle membrane; organelle inner membrane; mitochondrial inner membrane
Function: binding; transporter activity
Process: transport; transmembrane transport; establishment of localization

## References
PMID 15489334, PMID 19608861, PMID 18083107, PMID 12707443, PMID 2541251, PMID 2829183, PMID 16120388, PMID 2823266, PMID 2547778, PMID 10926541, PMID 11756613, PMID 12112115, PMID 16155110, PMID 15792871